Regulator: ZNF384 (zinc finger protein 384)
Species: Homo sapiens
Database: CollecTRI2
Regulator class: DNA-binding transcription factor
Content: signed links from curated resources and from text mining of abstracts (ExTRI2); counts in brackets are statements of an increase or a decrease

Activated targets (21):
- CLCF1 (cardiotrophin like cytokine factor 1): ExTRI2; PMID 27903646
- MMP1 (matrix metallopeptidase 1): ExTRI2, SIGNOR (3 up, 0 down); PMID 10669742
- TNFSF11 (TNF superfamily member 11): ExTRI2 (2 up, 0 down); PMID 22307584, 26378628
- MMP13 (matrix metallopeptidase 13): ExTRI2, GEREDB, NTNU Curated (3 up, 0 down); PMID 16868967, 17455210, 18593760
- APOBEC3B (apolipoprotein B mRNA editing enzyme catalytic subunit 3B): ExTRI2 (3 up, 0 down); PMID 25800874
- IL6 (interleukin 6): ExTRI2; PMID 32152414
- BTLA (B and T lymphocyte associated): ExTRI2; PMID 27903646
- MME (membrane metalloendopeptidase): ExTRI2; PMID 35735203
- ZEB1 (zinc finger E-box binding homeobox 1): ExTRI2; PMID 36100877
- MMP2 (matrix metallopeptidase 2): ExTRI2 (2 up, 0 down); PMID 35029289
- AQP5 (aquaporin 5): ExTRI2 (2 up, 0 down); PMID 27058007
- MMP3 (matrix metallopeptidase 3): ExTRI2 (2 up, 0 down); PMID 26378628, 10669742
- FLT3 (fms related receptor tyrosine kinase 3): ExTRI2 (4 up, 0 down); PMID 36104354
- CCL7 (C-C motif chemokine ligand 7): ExTRI2; PMID 32152414
- GATA3 (GATA binding protein 3): ExTRI2 (3 up, 0 down); PMID 28378055
- IL1B (interleukin 1 beta): ExTRI2 (3 up, 0 down); PMID 26378628, 32152414
- CXCL3 (C-X-C motif chemokine ligand 3): ExTRI2; PMID 32152414
- IFI30 (IFI30 lysosomal thiol reductase): ExTRI2 (2 up, 0 down); PMID 38141017
- COL1A1 (collagen type I alpha 1 chain): ExTRI2, HTRI; PMID 19429913, 11867614
- MMP7 (matrix metallopeptidase 7): ExTRI2 (3 up, 0 down); PMID 15669012, 10669742
- CCL2 (C-C motif chemokine ligand 2): ExTRI2; PMID 32152414

Repressed targets (11):
- SMAD1 (SMAD family member 1): ExTRI2; PMID 12023967
- MMP9 (matrix metallopeptidase 9): ExTRI2; PMID 38002971
- RUNX2 (RUNX family transcription factor 2): ExTRI2, GEREDB (2 up, 2 down); PMID 12023967
- FOS (Fos proto-oncogene, AP-1 transcription factor subunit): ExTRI2; PMID 21732358
- BGLAP (bone gamma-carboxyglutamate protein): ExTRI2, GEREDB (0 up, 3 down); PMID 12023967, 28637206
- CCND1 (cyclin D1): ExTRI2 (3 up, 1 down); PMID 31168049, 20112285
- MYC (MYC proto-oncogene, bHLH transcription factor): ExTRI2 (0 up, 2 down); PMID 27129771
- PTH (parathyroid hormone): ExTRI2; PMID 23140162
- PPP1R15A (protein phosphatase 1 regulatory subunit 15A): ExTRI2 (0 up, 2 down); PMID 27129771
- DNASE1L3 (deoxyribonuclease 1L3): ExTRI2; PMID 34975319
- SMAD5 (SMAD family member 5): ExTRI2; PMID 12023967

Targets with no sign in the literature, given a positive sign by the database's default rules (15):
- ZYX (zyxin): ExTRI2; PMID 16510139
- SPAG9 (sperm associated antigen 9): ExTRI2; PMID 35796437
- ZNF415 (zinc finger protein 415): ExTRI2; PMID 35669784
- PPARG (peroxisome proliferator activated receptor gamma): ExTRI2; PMID 35669784
- PCBP1 (poly(rC) binding protein 1): ExTRI2; PMID 16510139
- TAF15 (TATA-box binding protein associated factor 15): ExTRI2; PMID 30150451
- VIM (vimentin): ExTRI2; PMID 16510139
- KAT7 (lysine acetyltransferase 7): ExTRI2; PMID 33754016
- CXCL14 (C-X-C motif chemokine ligand 14): ExTRI2; PMID 35116816
- NLRC4 (NLR family CARD domain containing 4): ExTRI2; PMID 35216164
- PTPRC (protein tyrosine phosphatase receptor type C): ExTRI2; PMID 35796437
- ARID1B (AT-rich interaction domain 1B): ExTRI2; PMID 27392123
- HLX (H2.0 like homeobox): ExTRI2; PMID 35669784
- CDKN2A (cyclin dependent kinase inhibitor 2A): HTRI; PMID 19340300
- ANHX (anomalous homeobox): ExTRI2; PMID 35669784
